# Myeloid-derived suppressor cells
Organism: Homo sapiens
Source: PanglaoDB, cell type

Members (17):
ADGRE1, CCR2, CD1D, CD33, CD80, CEACAM8, CXCR1, FCGR3A, FUT4, ICAM1, IL4R, ITGAM, P35461, P47791, S100A4, S100A8, S100A9